Nocodazole
Mus musculus, Comparative Toxicogenomics Database, MeSH D015739

Nocodazole results in increased expression of protein:
- Bub3 (PMID 38851359)

Nocodazole results in decreased expression of protein:
- Trf (PMID 34089742)

Interactions in context:
- [CAPZA1 protein co-treated with CAPZA2 protein] results in decreased susceptibility to Nocodazole (PMID 22918941)
- Nocodazole inhibits the reaction [benzotriphenylene results in increased expression of and results in increased activity of CYP1A1 protein] (PMID 8190110)
- Nocodazole inhibits the reaction [benzotriphenylene results in increased expression of CYP1A1 mRNA] (PMID 8190110)
- Nocodazole inhibits the reaction [Lipopolysaccharides results in increased expression of IL1B mRNA] (PMID 33377310)
- Nocodazole inhibits the reaction [Lipopolysaccharides results in increased expression of IL6 mRNA] (PMID 33377310)
- Nocodazole inhibits the reaction [Lipopolysaccharides results in increased expression of IL6 protein] (PMID 33377310)
- LZTS1 protein affects the susceptibility to Nocodazole (PMID 17349584)
- Nocodazole inhibits the reaction [lipopolysaccharide, E coli O55-B5 affects the localization of RELA protein] (PMID 29247640)
- Nocodazole inhibits the reaction [Lipopolysaccharides results in increased expression of TNF mRNA] (PMID 33377310)
- Nocodazole inhibits the reaction [Lipopolysaccharides results in increased expression of TNF protein] (PMID 33377310)
- Nocodazole inhibits the reaction [TUBA1A protein binds to TUBA1A protein] (PMID 19222062)

Effects on cell and tissue processes:
- Nocodazole affects actin cytoskeleton organization, in Sertoli Cells, Cell Line (PMID 34089742)
- Nocodazole results in increased adipose tissue development, in Embryonic Stem Cells (PMID 20148318)
- Nocodazole results in decreased cardiolipin biosynthetic process, in Sertoli Cells, Cell Line (PMID 34089742)
- Nocodazole inhibits the reaction [[9-cis-retinal results in increased cellular response to high light intensity] which results in increased cell death], in Photoreceptor Cells, Cell Line (PMID 24519941)
- Nocodazole results in increased cellular response to DNA damage stimulus, in Spermatids (PMID 25595372)
- Nocodazole results in increased cellular response to DNA damage stimulus, in Spermatozoa (PMID 25595372)
- Nocodazole results in decreased glycosylation, in B-Lymphocytes, Cell Line (PMID 1400386)
- Nocodazole affects intermediate filament organization, in Sertoli Cells, Cell Line (PMID 34089742)
- Nocodazole results in increased lipid droplet formation, in Sertoli Cells, Cell Line (PMID 34089742)
- Nocodazole results in decreased meiotic prophase I, in Oocytes (PMID 34358620)
- perfluorodecanoic acid inhibits the reaction [Nocodazole results in decreased meiotic prophase I], in Oocytes (PMID 34358620)
- Nocodazole results in decreased microtubule cytoskeleton organization, in Myoblasts, Skeletal, Cells, Cultured (PMID 25827955)
- Nocodazole results in increased negative regulation of cell population proliferation, in Sertoli Cells, Cell Line (PMID 34089742)
- Nocodazole results in increased negative regulation of G2/M transition of mitotic cell cycle, in Neural Stem Cells, Cells, Cultured (PMID 30665718)
- Nocodazole results in increased negative regulation of G2/M transition of mitotic cell cycle, in Embryo, Mammalian, Fibroblasts, Cells, Cultured (PMID 30665718)
- Nocodazole inhibits the reaction [lipopolysaccharide, E coli O55-B5 results in increased negative regulation of microtubule depolymerization], in RAW 264.7 Cells (PMID 29247640)
- Nocodazole results in increased negative regulation of mitochondrial membrane potential, in Sertoli Cells, Cell Line (PMID 34089742)
- Nocodazole results in increased negative regulation of phosphatidylglycerol biosynthetic process, in Sertoli Cells, Cell Line (PMID 34089742)
- Nocodazole results in decreased phosphatidylethanolamine biosynthetic process, in Sertoli Cells, Cell Line (PMID 34089742)
- Nocodazole results in increased positive regulation of autophagosome assembly, in Sertoli Cells, Cell Line (PMID 34089742)
- Nocodazole analog results in decreased positive regulation of cell population proliferation, in Fibroblasts, Cell Line (PMID 28412508)
- Nocodazole results in increased positive regulation of reactive oxygen species biosynthetic process, in Sertoli Cells, Cell Line (PMID 34089742)
- Nocodazole results in increased positive regulation of triglyceride biosynthetic process, in Sertoli Cells, Cell Line (PMID 34089742)
- Nocodazole results in decreased regulation of cell size, in Macrophages, Cell Line (PMID 6270161)
- Nocodazole results in decreased regulation of microtubule polymerization or depolymerization, in Sertoli Cells, Cell Line (PMID 34089742)
